FLT4 (fms related receptor tyrosine kinase 4)
Homo sapiens, PhosphoSitePlus regulatory sites

Protein type: EC 2.7.10.1; KINASE; Kinase, protein; Membrane protein, integral; Protein kinase, TK; Protein kinase, tyrosine (receptor)
UniProt: P35916

Modified sites with a known effect (4):
- Y1063 phosphorylation: FGLARDIyKDPDYVR | domain PK_Tyr_Ser-Thr | function: molecular association, regulation; enzymatic activity, induced | process: apoptosis, inhibited | protein binding: SHC1 (induced); CRK (induced) | PMID 16076871; 20431062
- Y1230 phosphorylation: RHSLAARyYNWVSFP | function: molecular association, regulation; enzymatic activity, induced | process: cell motility, induced; cell growth, induced | protein binding: GRB2 (induced) | PMID 16076871
- Y1231 phosphorylation: HSLAARYyNWVSFPG | function: molecular association, regulation; enzymatic activity, induced | process: cell motility, induced; cell growth, induced | protein binding: GRB2 (induced) | PMID 16076871
- Y1337 phosphorylation: QVFYNSEyGELSEPS | function: molecular association, regulation; enzymatic activity, induced | process: cell motility, induced; cell growth, induced | protein binding: SHC1 (induced); CRK (induced) | PMID 16076871; 20431062
